Organism: Mus musculus
Source: PhosphoSitePlus regulatory sites

Modified sites with a known effect (2):
- S65 phosphorylation: FLLDRRNsPMAQTPP | domain eIF_4EBP | process: translation, induced | PMID 37797700
- T70 phosphorylation: RNSPMAQtPPCHLPN | domain eIF_4EBP | process: translation, induced | PMID 37797700

Protein: Eif4ebp2 (eukaryotic translation initiation factor 4E binding protein 2)
Protein type: Translation; Translation initiation
UniProt: P70445
